MFS transporter, DHA1 family, chloramphenicol resistance protein
KEGG ortholog K18553
Symbol: cmlR, cmx

Functional classification
KEGG Orthology (KO) > Brite Hierarchies > Protein families: signaling and cellular processes > Transporters
KEGG Orthology (KO) > Brite Hierarchies > Protein families: signaling and cellular processes > Antimicrobial resistance genes
Transporters > Major facilitator superfamily (MFS) > Drug transporters > Drug:H+ antiporter-1 (12 spanner) (DHA1) family
Antimicrobial resistance genes > Gene variants > Phenicol resistance genes > Transporters

Genes in model organisms
Pseudomonas aeruginosa PAO1: PA3336

Cross-references
COG: COG2814
TC: 2.A.1.2.32

References
Dittrich W et al. An amplifiable and deletable chloramphenicol-resistance determinant of Streptomyces lividans 1326 encodes a putative transmembrane protein. Mol Microbiol 5:2789-97 (1991) PMID:1779766
Mosher RH et al. Inactivation of chloramphenicol by O-phosphorylation. A novel resistance mechanism in Streptomyces venezuelae ISP5230, a chloramphenicol producer. J Biol Chem 270:27000-6 (1995) PMID:7592948
Desomer J et al. The plasmid-encoded chloramphenicol-resistance protein of Rhodococcus fascians is homologous to the transmembrane tetracycline efflux proteins. Mol Microbiol 6:2377-85 (1992) PMID:1406276
Roberts MC et al. Erratum: Acquired antibiotic resistance genes: an overview. Front Microbiol 3:384 (2012) doi:10.3389/fmicb.2012.00384
